Chorismate biosynthesis in Pseudomonas aeruginosa (strain LESB58)

Class: Metabolic intermediate biosynthesis

Sub-pathway: chorismate from D-erythrose 4-phosphate and phosphoenolpyruvate
Step 2 of 7: 3-dehydroquinate synthase, gene aroB (PLES_54281), UniProt B7V3D1, EC 4.2.3.4
  7-phospho-2-dehydro-3-deoxy-D-arabino-heptonate = 3-dehydroquinate + phosphate [RHEA:21968]
  Cofactors: Co(2+), Zn(2+), NAD(+)
  Location: Cytoplasm
  Evidence for the pathway: by sequence model
Step 5 of 7: Shikimate kinase, gene aroK (PLES_54291), UniProt B7V3D2, EC 2.7.1.71
  shikimate + ATP = 3-phosphoshikimate + ADP + H(+) [RHEA:13121]
  Cofactors: Mg(2+)
  Location: Cytoplasm
  Evidence for the pathway: by sequence model
Step 7 of 7: Chorismate synthase, gene aroC (PLES_36461), UniProt B7UV40, EC 4.2.3.5
  5-O-(1-carboxyvinyl)-3-phosphoshikimate = chorismate + phosphate [RHEA:21020]
  Cofactors: FMNH2
  Evidence for the pathway: by sequence model
